# Paqr6, progestin and adipoQ receptor family member VI (Mus musculus)

Lipid-related gene in the LIPID MAPS Proteome Database (LMP005707). Gene ID 68957. UniProt Q0VBT6.

Synonyms: 1500001B10Rik
Map Location: 3 F1 3
GO function: receptor activity (IBA)
GO component: integral component of membrane (IEA)
Domains: AdipoR/Haemolysin-III-related